Alpha-2-M enhanceosome DNA-protein complex
Rattus norvegicus, CORUM

Analysis done after IL-6 and Dex (Dexamethasone) treatment. The authors describe the association of severel proteins with the chromosomal (alpha)2-M enhanceosome and analyze the time course of assembly, disassembly, and stability of the enhanceosome.

Functions: positive regulation of transcription, DNA-templated; DNA binding; nucleus
Purification: chromatin immunoprecipitation array
Reference: PMID 14522952

Subunits (5):
- Nr3c1 (nuclear receptor subfamily 3, group C, member 1): Glucocorticoid receptor 
- Fos (Fos proto-oncogene, AP-1 transcription factor subunit): Proto-oncogene c-Fos 
- Stat3 (signal transducer and activator of transcription 3): Signal transducer and activator of transcription 3
- Jun (Jun proto-oncogene, AP-1 transcription factor subunit): Transcription factor AP-1
- Pou2f1 (POU class 2 homeobox 1): POU domain, class 2, transcription factor 1
